Pathway figure: Interaction loop between the EGFR signaling pathway and miR-221/222 expression in the modulation of cellular processes
Paper: EGFR signaling pathway and related-miRNAs in age-related diseases: the example of miR-221 and miR-222. Ana L. Teixeira, et al. Front Genet. 2012;3:286. PMC3516830, F2
Automatic matches of the figure's words to Homo sapiens gene names (unchecked): EGFR, GRB2, PTEN, MTOR, BAD, TRPS1, TIMP3, ZEB2
Automatic matches of the figure's words to Mus musculus gene names (unchecked): Egfr, Grb2, Pten, Mtor, tor, ras, Bad, Trps1, Timp3, Zeb2
